(3S)-3-hydroxy-3-methylglutaryl-CoA(5-)
Type: small molecule
Organism: Homo sapiens
Identifier: ChEBI:43074

Targets:
(3S)-3-hydroxy-3-methylglutaryl-CoA(5-) (small molecule) up-regulates the quantity of acetoacetate (small molecule) by chemical modification. PMID 31817290
(3S)-3-hydroxy-3-methylglutaryl-CoA(5-) (small molecule) up-regulates the quantity of acetyl-CoA(4-) (small molecule) by chemical modification. PMID 31817290